Reaction: H+ + NADPH + Nitrofuran <-> NADP+ + Reduced nitrofuran (SABIO-RK)

Escherichia coli: With NAD or NADP as acceptor (EC 1.7.1), nfsB (P38489). Source: Structural and mechanistic studies of Escherichia coli nitroreductase with the antibiotic nitrofurazone. Reversed binding orientations in different redox states of the enzyme (PMID 15684426).
  - H+ + NADPH + Nitrofuran => NADP+ + Reduced nitrofuran; cofactor Riboflavin-5-phosphate; rate law Michaelis-Menten; recombinant; 25 °C; Km(NADPH) 3e-06 ± 1e-06 M, concentration(Nitrofuran) 0.001 M, concentration(NADPH) 0 to 6e-05 M, kcat 4.3 ± 0.4 s^-1
  - NADPH + H+ + Nitrofuran => NADP+ + Reduced nitrofuran; cofactor Riboflavin-5-phosphate; rate law Michaelis-Menten; recombinant; 25 °C; Km(Nitrofuran) 0.00047 ± 2.1e-05 M, kcat 4.5 ± 0.4 s^-1, concentration(Nitrofuran) 0 to 0.001 M, concentration(NADPH) 6e-05 M